Pathway: CDP-diacylglycerol biosynthesis
Organism: Shigella dysenteriae serotype 1 (strain Sd197)

Class: Phospholipid metabolism

Sub-pathway: CDP-diacylglycerol from sn-glycerol 3-phosphate
Step 1 of 3: Glycerol-3-phosphate acyltransferase, gene plsB (SDY_4533), UniProt Q327U8, EC 2.3.1.15
  sn-glycerol 3-phosphate + an acyl-CoA = a 1-acyl-sn-glycero-3-phosphate + CoA [RHEA:15325]
  Location: Cell inner membrane; Peripheral membrane protein; Cytoplasmic side
  Evidence for the pathway: by sequence model
